Reaction: 8 PMF [side 1] + 2 a ubiquinone [side 2] + 2 H2O [side 2] = 8 PMF [side 2] + 2 a ubiquinol [side 2] + O2 [side 2]
Not balanced or not checked. Transport between compartments.
Compounds:
- PMF (MNXM01; mnx:PMF), H, charge 1, SMILES [H+]
- a ubiquinone (MNXM731778; metacycM:Ubiquinones), C14H17O4*, charge 0, SMILES [*]C/C(C)=C/CC1=C(C)C(=O)C(OC)=C(OC)C1=O
- H2O (WATER; mnx:WATER), H2O, charge 0, SMILES [H]O[H]
- a ubiquinol (MNXM732273; metacycM:Ubiquinols), C14H19O4*, charge 0, SMILES [*]C/C(C)=C/CC1=C(C)C(O)=C(OC)C(OC)=C1O
- O2 (MNXM735438; chebi:15379), O2, charge 0, SMILES O=O

The same reaction in each source database:
- MetaCyc: 2 a ubiquinol [inside] + dioxygen [inside] + 8 H+ [inside] => 2 a ubiquinone [inside] + 8 H+ [outside] + 2 H2O [inside]

Names: ubiquinol oxidase (H(+)-transporting)
EC numbers: 7.1.1.3 (ubiquinol oxidase (H(+)-transporting))
Source identifiers: MetaCyc RXN-21817
MetaNetX MNXR193439
